Chang2011_MetabolicNetworkReconstruction_ChlamydomonasReinhardtii (BioModels MODEL1106200000): Methane metabolism
Organism: Chlamydomonas reinhardtii
2 reactions and 3 genes.

reaction | equation | compartment | EC | gene rule | PMID
carbon-monoxide:acceptor oxidoreductase | Carbon monoxide + FAD + H2O <=> CO2 + FADH2 | cytosol | - | CRv4_Au5.s9.g15305.t1 and CRv4_Au5.s9.g15308.t1 | -
methylamine:oxygen oxidoreductase (deaminating) (copper-containing) | H2O + Methylamine + O2 <=> Formaldehyde + Hydrogen peroxide + Ammonium | cytosol | - | CRv4_Au5.s1.g987.t1 | -

Genes: CRv4_Au5.s9.g15305.t1, CRv4_Au5.s9.g15308.t1, CRv4_Au5.s1.g987.t1